SMC1A: innate immunity interactions
Curated in InnateDB. Organism: Homo sapiens.

CDK2 physically associates with SMC1A (physical association). coimmunoprecipitation, embryonic stem cell line, PMID 21319273
EEB physically associates with SMC1A (physical association). anti bait coimmunoprecipitation, epithelial cell, prostate gland, PMID 24457600
RNF2 (RING1B) physically associates with SMC1A (physical association). anti bait coimmunoprecipitation, epithelial cell, prostate gland, PMID 24457600